Transcription factor: ovo
Organism: Drosophila melanogaster
Source: DroID transcription factor to gene interactions

Targets from REDfly-18-JAN-11 (4):
- orb (oo18 RNA-binding protein)
- otu (ovarian tumor)
- ovo (ovo)
- Sxl (Sex lethal)
